Pyridoxal 5'-phosphate salvage in Acidothermus cellulolyticus (strain ATCC 43068 / DSM 8971 / 11B)

Class: Cofactor metabolism

Sub-pathway: pyridoxal 5'-phosphate from pyridoxamine 5'-phosphate
Step 1 of 1: Pyridoxine/pyridoxamine 5'-phosphate oxidase, gene pdxH (Acel_0116), UniProt A0LR32, EC 1.4.3.5
  pyridoxamine 5'-phosphate + O2 + H2O = pyridoxal 5'-phosphate + H2O2 + NH4(+) [RHEA:15817]
  pyridoxine 5'-phosphate + O2 = pyridoxal 5'-phosphate + H2O2 [RHEA:15149]
  Cofactors: FMN
  Evidence for the pathway: by sequence model

Sub-pathway: pyridoxal 5'-phosphate from pyridoxine 5'-phosphate
Step 1 of 1: Pyridoxine/pyridoxamine 5'-phosphate oxidase, gene pdxH (Acel_0116), UniProt A0LR32, EC 1.4.3.5
  pyridoxamine 5'-phosphate + O2 + H2O = pyridoxal 5'-phosphate + H2O2 + NH4(+) [RHEA:15817]
  pyridoxine 5'-phosphate + O2 = pyridoxal 5'-phosphate + H2O2 [RHEA:15149]
  Cofactors: FMN
  Evidence for the pathway: by sequence model
